tetradecanoyl-9-ene-CoA (cpd16830) in ModelSEED biochemistry

Formed in:
- ATP + CoA + H+ + tetradecanoyl-9-ene-acid <=> PPi + AMP + tetradecanoyl-9-ene-CoA (rxn12926)
- O2 + 2 H+ + Myristoyl-CoA <=> 2 H2O + tetradecanoyl-9-ene-CoA (rxn13041)
Consumed in:
- 0.18873 Palmitoyl-CoA + 0.02997 Lauroyl-CoA + 0.053571 Myristoyl-CoA + 0.031552 Decanoyl-CoA + 0.47654 hexadecanoyl-9-ene-CoA + 0.12368 octadecanoyl-9-ene-CoA + 0.077912 octadecanoyl-CoA + 0.018042 tetradecanoyl-9-ene-CoA <=> CoA + acyl-acid (rxn13048)
- 0.15423 Palmitoyl-CoA + 0.008277 Lauroyl-CoA + 0.019114 Myristoyl-CoA + 0.00829 Decanoyl-CoA + 0.60495 hexadecanoyl-9-ene-CoA + 0.1619 octadecanoyl-9-ene-CoA + 0.037531 octadecanoyl-CoA + 0.005707 tetradecanoyl-9-ene-CoA <=> Acyl-CoA (rxn13049)
- O2 + tetradecanoyl-9-ene-CoA <=> H2O2 + trans-2-C141-CoA (rxn13059)